Organism: Homo sapiens
EC: 2.1.1.216
Location: Cytoplasmic
General function: Involved in RNA binding
Specific function: Dimethylates a single guanine residue at position 26 of most tRNAs using S-adenosyl-L-methionine as donor of the methyl groups.
Domains: zf-CCCH (PF00642), TRM (PF02005)

Reactions:
S-Adenosylmethionine + guanine(26) in tRNA = S-Adenosylhomocysteine + N(2)-dimethylguanine(26) in tRNA (experimental data)

Associated metabolites:
S-Adenosylmethionine; S-Adenosylhomocysteine

Gene Ontology:
Function: trna (guanine-n2-)-methyltransferase activity; rna binding; n-methyltransferase activity; methyltransferase activity; transferase activity, transferring one-carbon groups; nucleic acid binding; cation binding; ion binding; transferase activity; metal ion binding; zinc ion binding; transition metal ion binding; binding; catalytic activity
Molecular function: tRNA (guanine-N2-)-methyltransferase activity; metal ion binding; zinc ion binding; RNA binding
Process: metabolic process; rna metabolic process; macromolecule metabolic process; cellular macromolecule metabolic process; ncrna metabolic process; trna metabolic process; trna processing

References:
PMID 14702039, PMID 15489334, PMID 18669648, PMID 19413330, PMID 16964243, PMID 18220336, PMID 15057824, PMID 10982862

Protein: tRNA (guanine(26)-N(2))-dimethyltransferase (gene TRMT1, UniProt Q9NXH9, HMDBP09045, locus 19p13.2); also called tRNA 2,2-dimethylguanosine-26 methyltransferase, tRNA(guanine-26,N(2)-N(2)) methyltransferase, tRNA(m(2,2)G26)dimethyltransferase